LEE-encoded effector EspG
KEGG ortholog K12785
Symbol: espG, virA

Pathways
- Bacterial invasion of epithelial cells (map05100)
- Pathogenic Escherichia coli infection (map05130)
- Shigellosis (map05131)

Modules
- EHEC/EPEC pathogenicity signature, T3SS and effectors (M00542)

Networks
- Pathogenic Escherichia coli (nt06180)
- Escherichia EspG to ARNO-ARF-ACTB/G signaling pathway (N01084)
- Escherichia EspG to ARNO-ARF-ACTB/G signaling pathway (N01085)
- Escherichia EspG to Microtubule-RHOA signaling pathway (N01286)
- Escherichia EspG to RAB1 signaling pathway (N01292)

References
- Matsuzawa T et al. Enteropathogenic Escherichia coli activates the RhoA signaling pathway via the stimulation of GEF-H1. EMBO J 23:3570-82 (2004) doi:10.1038/sj.emboj.7600359
- Yoshida S et al. Microtubule-severing activity of Shigella is pivotal for intercellular spreading. Science 314:985-9 (2006) doi:10.1126/science.1133174
